Automatic matches of the figure's words to Homo sapiens gene names (unchecked): IK, CTSL, NLN, CHURC1, COCH, LYST, DECR1, PLXNA2, SUCO, TPM2, IGHD4-11

Caption: Proposed biosynthetic pathway of several typical anthraquinones identified from Damnacanthus indicus. SA: shikimic acid; MVA: mevalonate; MEP: methyl erythritol phosphate; DHNA: 1,4-dihydroxy-2-naphthoic acid; PEP: phosphoenol pyruvate; E4P: erythrose-4
Paper: Comprehensive characterization of anthraquinones in Damnacanthus indicus using mass spectrometry molecular networking and metabolomics-based herb discrimination†. Lihua Zeng, et al. RSC Adv. 2024 Nov 28;14(51). PMC11603343, F6
Pathway figure: Comprehensive characterization of anthraquinones in Damnacanthus indicus using mass spectrometry molecular networking and metabolomics-based herb discrimination†
